Relations of Homo sapiens UBE2V2 in Comparative Toxicogenomics Database, through Pathway Commons
This database curates links between chemicals and genes. Its gene-to-gene pairs are inferred by rule, often only because both genes are linked to the same chemical, so the cited papers may not show a direct effect.

UBE2V2 has its state changed by AQP7 [PMID 11972053, 32406909]; AQP9 [PMID 11972053, 19341753, 32406909]; AS3MT [PMID 28537708, 32406909]; CTSL [PMID 23968587, 32406909]; GSTO1 [PMID 16930657, 32406909]; PNP [PMID 12928150, 19248796, 32406909]; SLCO1B1 [PMID 16479312, 32406909].
UBE2V2 is affected by 2,3,7,8-tetrachlorodibenzodioxine [PMID 17101203, 32109520, 33387578]; 2,3-dimethoxynaphthalene-1,4-dione [PMID 19031421]; 4,4'-sulfonyldiphenol [PMID 31601247]; Bisphenol B [PMID 34186270]; all-trans-retinoic acid [PMID 33167477]; aristolochic acid A [PMID 33212167]; arsenite(3-) [PMID 32406909]; bisphenol A [PMID 29275510, 31601247, 34186270]; cannabidiol [PMID 28025562]; dicrotophos [PMID 28302478]; disodium selenite [PMID 18175754]; doxorubicin [PMID 29803840]; ivermectin [PMID 32959892]; methylmercury chloride [PMID 28001369]; phenylmercury acetate [PMID 26272509]; rotenone [PMID 33512557]; sunitinib [PMID 31533062]; testosterone [PMID 33359661]; valproic acid [PMID 23179753].
UBE2V2 is in a complex with G3BP1.